A KEGG ortholog group

Reactions catalysed
  Nonaketamide monocyclic intermediate <=> Nonaketamide tricyclic intermediate (R09188)
  7,9,12-Decaketide intermediate 3 <=> Deoxynogalonate (R09325)
  7,9,12-Decaketide intermediate 6 <=> 12-Deoxyaklanonic acid (R09326)
  7,12-Decaketide intermediate 1 <=> Decaketide tricyclic intermediate (R09350)

Pathways
  Tetracycline biosynthesis (map00253)
  Biosynthesis of type II polyketide products (map01057)
  Metabolic pathways (map01100)
  Biosynthesis of secondary metabolites (map01110)

Modules
  Type II polyketide backbone biosynthesis, acyl-CoA + malonyl-CoA => polyketide (M00778)

Functional classification
  KEGG Orthology (KO) > Brite Hierarchies > Protein families: metabolism > Polyketide biosynthesis proteins
  Polyketide biosynthesis proteins > Polyketide synthase (PKS) > Type II PKS > C7-C14 cyclized polyketide type > Nonaketide PKS
  Polyketide biosynthesis proteins > Polyketide synthase (PKS) > Type II PKS > C7-C14 cyclized polyketide type > Decaketide PKS

This ortholog is cyclase.
KEGG ortholog K14250
Symbol: oxyN, snoaM, dpsY, aknW, mtmY

References
  Zhang W et al. Engineered biosynthesis of a novel amidated polyketide, using the malonamyl-specific initiation module from the oxytetracycline polyketide synthase. Appl Environ Microbiol 72:2573-80 (2006) PMID:16597959 [oxyN]
  Pickens LB and Tang Y. Oxytetracycline biosynthesis. J Biol Chem 285:27509-15 (2010) doi:10.1074/jbc.R110.130419
  Zhang W et al. Investigation of early tailoring reactions in the oxytetracycline biosynthetic pathway. J Biol Chem 282:25717-25 (2007) doi:10.1074/jbc.M703437200
  Torkkell S et al. The entire nogalamycin biosynthetic gene cluster of Streptomyces nogalater: characterization of a 20-kb DNA region and generation of hybrid structures. Mol Genet Genomics 266:276-88 (2001) PMID:11683270 [snoaM]
  Lomovskaya N et al. The Streptomyces peucetius dpsY and dnrX genes govern early and late steps of daunorubicin and doxorubicin biosynthesis. J Bacteriol 180:2379-86 (1998) PMID:9573189 [dpsY]
  Prado L et al. Analysis of two chromosomal regions adjacent to genes for a type II polyketide synthase involved in the biosynthesis of the antitumor polyketide mithramycin in Streptomyces argillaceus. Mol Gen Genet 261:216-25 (1999) PMID:10102355 [mtmY]
